Organism: Homo sapiens
Source: OmniPath curated transcription factor targets

Targets, with the resources that list them (15):
- ATP6V0E1 (ATPase H+ transporting V0 subunit e1): CollecTRI, DoRothEA, SIGNOR, TRRUST; PMID 21132541
- CFB (complement factor B): CollecTRI, DoRothEA, SIGNOR, TRRUST; PMID 21132541
- CYP11B2 (cytochrome P450 family 11 subfamily B member 2): KEGG-MEDICUS
- DGKG (diacylglycerol kinase gamma): CollecTRI, DoRothEA, SIGNOR, TRRUST; PMID 21132541
- EGR1 (early growth response 1): KEGG-MEDICUS
- LGALS3BP (galectin 3 binding protein): CollecTRI, DoRothEA, SIGNOR, TRRUST; PMID 21132541
- LY96 (lymphocyte antigen 96): CollecTRI, DoRothEA, SIGNOR, TRRUST; PMID 21132541
- MAPKAPK3 (MAPK activated protein kinase 3): CollecTRI, DoRothEA, SIGNOR, TRRUST; PMID 21132541
- MX1 (MX dynamin like GTPase 1): CollecTRI, DoRothEA, SIGNOR, TRRUST; PMID 21132541
- POU1F1 (POU class 1 homeobox 1): DoRothEA, JASPAR, KEGG, KEGG-MEDICUS
- RASGRP3 (RAS guanyl releasing protein 3): CollecTRI, DoRothEA, SIGNOR, TRRUST; PMID 21132541
- RDX (radixin): CollecTRI, DoRothEA, SIGNOR, TRRUST; PMID 21132541
- STAT1 (signal transducer and activator of transcription 1): CollecTRI, DoRothEA, SIGNOR, TRRUST; PMID 21132541
- TGFBR3 (transforming growth factor beta receptor 3): CollecTRI, DoRothEA, SIGNOR, TRRUST; PMID 21132541
- TNFRSF11B (TNF receptor superfamily member 11b): CollecTRI, DoRothEA, SIGNOR, TRRUST; PMID 21132541

Transcription factor: CREB5 (cAMP responsive element binding protein 5)
